BAS 650 F: biotransformation pathway (enviPath, EAWAG-SOIL)

Degradation of BAS 650 F in soil starts directly after contact with microbial active soil by oxidation processes at the octyl side chain of the molecule. Some steps (M650F01 -> M650F03 and M650F02 - > M650F04) represent typical ß-oxidation reactions as known from fatty acid metabolisation. The successive shortening of the side-chain leads finally to metabolite M650F04 representing the respective pyrimidine-carboxylic acid with a still intact ring system. M650F01, M650F02, M650F03 and M650F04 are major metabolites in soil formed in maximum rates of 26.3-53.9 %AR, <5-13 %AR, 39.7-57 %AR and 25.2-55.7 %AR respectively in different soils. Formation of up to 42% AR of 14CO2 after 360 days incubation during the aerobic soil metabolism study indicate that the heterocyclic ring system can be opened and completely degraded after long term incubation. In soil degradation studies that last for 120 days the amount 14CO2 was clearly less, reaching maximum of about 6% of AR. This is comparable to the results in the soil degradation route study where the obvious increase in 14CO2 occurs later in the study.
Furthermore, the heterocycle as a whole (or parts of it) can be tightly incorporated into the heterogeneous structure of the humic substance matrix as indicated by the increasing fraction of bound residues. Fractionation of the NER showed that about 60% of NER towards the end of the incubation phase (equivalent to 2.3 - 17.9% TAR) remained unextractable with NaOH (humin fraction). Only a small portion of radioactivity (0.5 - 2.4% TAR) was associated with the humic acid fraction, whereas the fulvic acid fraction contained 2.6 - 12.7% TAR. Only low amounts of radioactivity could be partitioned from the fulvic acid fraction into ethyl acetate (0.2 - 2.2% TAR). HPLC analysis showed that these low amounts of radioactivity mainly consisted of BAS 650 F in early samples (day 1 - 6) and M650F04 in later samples (> 6 days). Some minor degradation products (M650F31, M650F33) showing different stages of oxidation (hydroxylation, keton-formation) at the octyl side-chain could also be observed, mostly in aerobic soil. The exact location of hydroxyl or keto-groups could not be determined with LC/MS-MS methods, however, the occurrence of those intermediates fits into the overall postulated route of degradation.